D-Glutamine and D-glutamate metabolism; rn00550 Peptidoglycan biosynthesis; rn01100 Metabolic pathways in Acinetobacter baumannii ATCC 19606 = CIP 70.34 = JCM 6841
Subsystem of Curated model of A. baumannii ATCC 19606 (BioModels MODEL2406250008), a genome-scale metabolic model of Acinetobacter baumannii ATCC 19606 = CIP 70.34 = JCM 6841. It holds 2 reactions and 2 genes.

- UDP-N-acetylmuramate + L-Alanine + ATP → ADP + Orthophosphate + UDP-N-acetylmuramoyl-L-alanine in the cytoplasm. UDP-N-acetylmuramate:L-alanine ligase (ADP-forming) (EC 6.3.2.8), encoded by PROKKA_01235.
- UDP-N-acetylmuramoyl-L-alanine + D-Glutamate + ATP → UDP-N-acetylmuramoyl-L-alanyl-D-glutamate + ADP + Orthophosphate in the cytoplasm. UDP-N-acetylmuramoyl-L-alanine:D-glutamate ligase(ADP-forming) (EC 6.3.2.9), encoded by PROKKA_00879.

Genes: PROKKA_00879, PROKKA_01235